Formamide (cpd00378) in ModelSEED biochemistry

formula CH3NO, charge 0, mass 45.0; SMILES NC=O; InChIKey ZHNUHDYFZUAESO-UHFFFAOYSA-N

Synonyms: Ameisensaeureamid; Formamid; Methanamid; Methanamide; carbamaldehyde; formimidic acid

KEGG C00488; MetaCyc FORMAMIDE; ChEBI 16397; BiGG frmd

Formed in:
- H2O + HCN => Formamide (rxn01023, EC 2.7.1.59, 4.2.1.66)
- H+ [outside] + Formamide [outside] <=> H+ [inside] + Formamide [inside] (rxn05708)
- Formamide [inside] <=> Formamide [outside] (rxn13708)
Consumed in:
- H2O + Formamide <=> NH3 + Formate (rxn00374, EC 3.5.1.49)
- L-Glutamate + Formamide => H2O + N-Formimino-L-glutamate (rxn01639, EC 3.5.3.8)